# Immune dysregulation, autoimmunity, and autoinflammation
KEGG disease H02792
Category: Immune system disease

Immune dysregulation, autoimmunity, and autoinflammation (IDAA) is a new immune dysregulation disease. It has been reported that a gain-of-function mutation in PLCG1 causes this disease. PLCG1 encodes phospholipase C gamma 1, an enzyme activated by receptor and non-receptor tyrosine kinases and hydrolyzes phosphatidylinositol 4,5-bisphosphate to produce critical second messengers, including diacylglycerol (DAG) and inositol-1,4,5-trisphosphate (IP3).

Genes:
  PLCG1 (phospholipase C gamma 1)

Classification:
  Human diseases in ICD-11 classification > 04 Diseases of the immune system > Primary immunodeficiencies > 4A01  Primary immunodeficiencies due to disorders of adaptive immunity

Cross-references:
  ICD-11: 4A01.21
  OMIM: 620514

References:
  Tao P et al. A gain-of-function variation in PLCG1 causes a new immune dysregulation disease. J Allergy Clin Immunol 152:1292-1302 (2023) doi:10.1016/j.jaci.2023.06.020
